ATP release from erythrocytes in response to activation of the prostacyclin receptor
Prostacyclin receptor-mediated ATP release from erythrocytes requires the voltage-dependent anion channel. Meera Sridharan, et al. Am J Physiol Heart Circ Physiol. 2012 Feb 1;302(3):H553-H559. PMC3353798, Fig. 6

Proposed signaling pathway for ATP release from erythrocytes in response to activation of the prostacyclin receptor. Exposure of human erythrocytes to prostacyclin (PGI2) analogs results in activation of Gs, leading to increases in cAMP that are regulated by phosphodiesterase 3 (PDE3) activity. Increases in cAMP activate PKA and, subsequently, CFTR. The final conduit for ATP release is VDAC. AC, adenylyl cyclase.

Automatic matches of the figure's words to Homo sapiens gene names (unchecked): ADCY8, CFTR, ADCY4, ADCY10, PRKAR1B, PRKAR1A, MFAP1, ADCY6, PDE3B, ADCY5, ADCY7, PRKAR2B, ADCY9, PRKACB, PDE3A, PRKAR2A, ADCY3, PRKACG, ADCY2, PRKACA, ADCY1
